1-(9Z-octadecenoyl)-sn-glycero-3-phospho-(1D-myo-inositol) (cpd41070) in ModelSEED biochemistry

formula C27H50O12P, charge -1; SMILES CCCCCCCC/C=C\CCCCCCCC(=O)OC[C@@H](O)COP(=O)([O-])O[C@@H]1[C@H](O)[C@H](O)[C@@H](O)[C@H](O)[C@H]1O; InChIKey UGDOFRYHDCDVHD-FRWBGTIISA-M

Synonyms: (2R)-2-hydroxy-3-[(9Z)-octadec-9-enoyloxy]propyl (1S,2R,3R,4S,5S,6R)-2,3,4,5,6-pentahydroxycyclohexyl phosphate; 1-oleoyl-GPI; 1-oleoyl-GPI (18:1); GPI(18:1(9Z)/0:0)(1-); GPI(18:1)(1-); GPI(18:1/0:0)(1-); PI(18:1(9Z)/0:0)(1-); PI(18:1/0:0)(1-)

ChEBI 78762

Consumed in:
- Arachidonyl-CoA + 1-(9Z-octadecenoyl)-sn-glycero-3-phospho-(1D-myo-inositol) <=> CoA + 1-(9Z-octadecenoyl)-2-(5Z,8Z,11Z,14Z-eicosatetraenoyl)-sn-glycero-3-phospho-1D-myo-inositol (rxn51506)
- H2O + 1-(9Z-octadecenoyl)-sn-glycero-3-phospho-(1D-myo-inositol) => H+ + Oleate + sn-glycero-3-Phospho-1-inositol (rxn51944)